Organism: Buchnera aphidicola subsp. Acyrthosiphon pisum (strain Tuc7)

Sub-pathway: dUMP from dCTP (dUTP route)
Step 2 of 2: Deoxyuridine 5'-triphosphate nucleotidohydrolase, gene dut (BUAPTUC7_554), UniProt B8D881, EC 3.6.1.23
  dUTP + H2O = dUMP + diphosphate + H(+) [RHEA:10248]
  Cofactors: Mg(2+)
  Function: This enzyme is involved in nucleotide metabolism: it produces dUMP, the immediate precursor of thymidine nucleotides and it decreases the intracellular concentration of dUTP so that uracil cannot be incorporated into DNA.
  Evidence for the pathway: by sequence model

Pathway: dUMP biosynthesis (pyrimidine metabolism) in Buchnera aphidicola subsp. Acyrthosiphon pisum (strain Tuc7).
